pyrachlostrobin
Gallus gallus, Comparative Toxicogenomics Database, MeSH C513428

Interactions in context:
- pyrachlostrobin binds to and results in increased activity of AR protein (PMID 33049310)
